vacuolar membrane rafts
GO-CAM causal activity model. Organism: Saccharomyces cerevisiae S288C.

Other statements:
- COT1 (located in membrane raft (part of fungal-type vacuole membrane)) [direct assay: PMID 23836928]
- DPP1 (located in membrane raft (part of fungal-type vacuole membrane)) [direct assay: PMID 23836928]
- FET5 (located in membrane raft (part of fungal-type vacuole membrane)) [direct assay: PMID 23836928]
- FTH1 (located in membrane raft (part of fungal-type vacuole membrane)) [direct assay: PMID 23836928]
- GTR2 (located in membrane raft (part of fungal-type vacuole membrane)) [direct assay: PMID 23836928]
- IVY1 (located in membrane raft (part of fungal-type vacuole membrane)) [direct assay: PMID 23836928]
- TMS1 (located in membrane raft (part of fungal-type vacuole membrane)) [direct assay: PMID 23836928]
- VMA2 (located in membrane raft (part of fungal-type vacuole membrane)) [direct assay: PMID 23836928]
- VMA4 (located in membrane raft (part of fungal-type vacuole membrane)) [direct assay: PMID 23836928]
- VMA8 (located in membrane raft (part of fungal-type vacuole membrane)) [direct assay: PMID 23836928]
- VPH1 (located in membrane raft (part of fungal-type vacuole membrane)) [direct assay: PMID 23836928]
- YBT1 (located in membrane raft (part of fungal-type vacuole membrane)) [direct assay: PMID 23836928]
- YCF1 (located in membrane raft (part of fungal-type vacuole membrane)) [direct assay: PMID 23836928]
- ZRC1 (located in membrane raft (part of fungal-type vacuole membrane)) [direct assay: PMID 23836928]

Gene products: COT1, DPP1, FET5, FTH1, GTR2, IVY1, TMS1, VMA2, VMA4, VMA8, VPH1, YBT1, YCF1, ZRC1